A glycan

[Properties]
* Mass: 2168
* Composition: (Gal)4 (Glc)1 (GlcNAc)3 (LFuc)3 (Neu5Ac)1

This glycan is (Gal)4 (Glc)1 (GlcNAc)3 (LFuc)3 (Neu5Ac)1.
KEGG glycan G03945

[Cross-references]
* CCSD
* GlyTouCan: G75465YX
* JCGGDB: JCGG-STR010579
